ILDR2 (immunoglobulin-like domain containing receptor 2)
Signalling relations curated in SPIKE. Organism: Homo sapiens.

Interacts with: SFN [PMID 15778465]